Schematic diagram of proposed molecular mechanism of p27 downregulation in Fen-induced cell growth in fibroids
An essential role of p27 downregulation in fenvalerate-induced cell growth in human uterine leiomyoma and smooth muscle cells. Xiaohua Gao, et al. Am J Physiol Endocrinol Metab. 2012 Oct 15;303(8):E1025-E1035. PMC3469610, Fig. 6

Schematic diagram of proposed molecular mechanism of p27 downregulation in Fen-induced cell growth in fibroids. As reported previously, estrogen receptors (ERs) are not involved in Fen-induced cell proliferation in UtLM cells and UtSMCs (see Ref. ). We propose that downregulation of p27 plays an essential role in Fen-induced proliferation in UtLM cells and UtSMCs. We speculate that Fen may also stimulate growth factors and their receptors, such as IGF-I and IGF-I receptor (IGF-IR), which are known regulators of uterine leiomyoma growth (see Ref. ). Preliminary data suggest that Fen can increase the expression of Akt while downregulating the expression of forkhead box O1 (FoxO1; data not shown). Thus, Fen-induced p27 downregulation may be mediated in part by the Akt/FoxO1 signaling pathway. The downregulation of p27 leads to G1/S phase transition with accompanying increases in cyclin-dependent kinase 2 (CDK2) expression. The promotion of G1 to S phase cell cycle progression results in cell proliferation, which can contribute to tumor growth and expansion. Green shaded molecules are downregulated, whereas red shaded molecules are upregulated. Gray shaded molecule is unaffected. Akt, also known as protein kinase B, is a serine/threonine-specific protein kinase. p27, also known as p27kip1, is a CDK inhibitor.

Automatic matches of the figure's words to Homo sapiens gene names (unchecked): IGF1, IGF1R, CDK2
